Ortholog: cyclin-dependent kinase 2-associated protein 1
KEGG ortholog K26454
Symbol: CDK2AP1

## Pathways
  ATP-dependent chromatin remodeling (map03082)

## Functional classification
  KEGG Orthology (KO) > Brite Hierarchies > Protein families: genetic information processing > Chromosome and associated proteins
  Chromosome and associated proteins > Eukaryotic type > Chromatin remodeling factors > NuRD complex

## Genes in model organisms
  Homo sapiens (human): CDK2AP1
  Mus musculus (house mouse): Cdk2ap1
  Drosophila melanogaster (fruit fly): CDK2AP1
  Rattus norvegicus (rat): Cdk2ap1
  Danio rerio (zebrafish): cdk2ap1

## References
  Daigo Y et al. Isolation, mapping and mutation analysis of a human cDNA homologous to the doc-1 gene of the Chinese hamster, a candidate tumor suppressor for oral cancer. Genes Chromosomes Cancer 20:204-7 (1997) PMID:9331572
